Caption: The biosynthetic pathway of fungal non-ribosomal peptide spirotryprostatin A (32). The FMO FqzB from the fqz BGC catalyzes the formation of spiro-carbon in spirotryprostatin A.
Paper: Biosynthesis of Fungal Natural Products Involving Two Separate Pathway Crosstalk. Guangzhi Dai, et al. J Fungi (Basel). 2022 Mar;8(3):320. PMC8948627, F5
Pathway figure: Biosynthesis of Fungal Natural Products Involving Two Separate Pathway Crosstalk
